# hsa-miR-93-5p

Organism: Homo sapiens
Source: DIANA-TarBase

Experimentally supported targets (317):
AAK1, ABAT, ACSL4, ADAM9, ADNP2, AGPAT3, AKT3, AKTIP, ANKIB1, ANKRD11, ANKRD52, ARL1, ARL4A, ATG16L1, ATL3, ATP6V0E1, ATP9A, ATXN1, BAZ2A, BBS10, BBX, BCDIN3D, BEND4, BMAL2, BNIP2,
BTG3, BTN3A1, CACUL1, CAP1, CCDC137, CCDC51, CCDC71L, CCDC88C, CCND1, CCND2, CCNG2, CDKN1A, CELF2, CENPB, CENPF, CEP350, CIC, CLIP4, CLTC, CNOT12, CNOT4, CRIM1, CRISPLD2, CRK, CROT,
CRY2, CS, CSNK1A1, CSRNP3, CUL5, CWF19L1, CXCL8, CYBRD1, DAB2, DAPK1, DAZAP2, DCAF10, DCTN1, DHCR24, DIAPH1, DMXL1, DNAJC13, DNAJC27, DNPH1, DUSP18, DUSP2, DYRK3, E2F1, EFCAB14, EGLN3,
EIF2S1, EIF4G2, EIF5, ENPP5, ENSG00000182217, EP400, ERAP1, EXOC1, EZH1, EZH2, FAM167A, FBLN7, FEM1C, FLAD1, FMN2, FRMD4A, FRMPD4, FRS2, GAN, GBF1, GCH1, GGA3, GIGYF1, GLO1, GRID2IP,
GSPT1, GZF1, HBP1, HSBP1, HSPA8, HYCC2, HYOU1, IER3, IFNAR2, IGF2R, IPO7, IRF1, IRF9, JAK1, JOSD1, KBTBD8, KCMF1, KDM2A, KDM4C, KDM6B, KLF3, KLHDC2, KLHL28, KPNA2, LAMC1,
LAPTM4A, LDLRAP1, LIMK1, LMBR1, LPXN, LRCH1, LRCH3, LRP1, LTBP1, LZIC, M6PR, MACF1, MAGT1, MAP1B, MAP3K2, MAP3K9, MAST2, MAST4, METTL21A, MIDN, MKI67, MKNK2, MOB1A, MOB1B, MSI2,
MSMO1, MT-ATP6, MTMR3, MXI1, NABP1, NAPB, NBL1, NCOA3, NCOR1, NF1, NHLRC3, NIPBL, NLK, NMD3, NOB1, NPIPA7, NR2C2, NSD3, NSMAF, NUCKS1, NUFIP2, NUP58, PALLD, PARVA, PCDHGB6,
PCYT1A, PDPK1, PDXK, PFKP, PFN2, PGAM1, PGBD4, PHLDA1, PIK3R1, PIKFYVE, PIP4K2A, PKD1, PKD2, PLEKHO2, PPP1R12B, PPP1R15B, PPP2R5C, PPP6C, PREX1, PRKAB2, PRKAR1A, PRNP, PRRX1, PRXL2C, PTPN4,
PUM2, PURA, RAB12, RAB22A, RAB5B, RABGGTB, RABIF, RAC1, RAPGEF1, RASA2, RASD1, RASSF3, RB1, RBP1, RCAN1, REEP3, RETREG3, RHOC, RLIM, RMND5B, RND3, RNF125, RNH1, RPS27A, RRM2,
RUFY2, RUFY3, RUNX3, RYBP, SAMD9L, SASH1, SBNO1, SEC14L1, SEC16A, SEMA7A, SEPTIN2, SERPINE1, SF3B3, SGMS1, SGTB, SH2B3, SH3PXD2A, SH3RF1, SIPA1L1, SLC2A3, SLC30A1, SMAD2, SMAD5, SMU1, SNX9,
SOCS1, SOCS5, SOD2, SPTY2D1, STK11, STK17A, STK38, SYMPK, TACC1, TAF4, TAGAP, TAOK3, TBC1D20, TBC1D2B, TELO2, TGFBR2, TLCD4, TLE3, TMEM127, TMEM181, TMOD2, TMOD3, TNFAIP3, TNRC6A, TNRC6B,
TRAM1, TRAPPC2, TRIM8, TRPM1, TSG101, TTC9, TXNIP, UBAP2L, UBE2L3, UBE3C, UBN1, UBR4, ULK1, UNC119B, USP3, USP34, VAT1, VEGFA, VHL, VPS13C, WASF2, WDR37, WEE1, YLPM1, ZBTB18,
ZBTB33, ZBTB4, ZBTB7A, ZC3H12C, ZDHHC20, ZFP91, ZFYVE26, ZMPSTE24, ZMYM5, ZNF337, ZNF490, ZNF592, ZNF800, ZNF81, ZNF827, ZNF880, ZNFX1
